Compound: (25S)-26-Oxocholest-4-en-3-one
KEGG compound C21304

Properties:
* Formula: C27H42O2
* Exact mass: 398.3185
* Mol weight: 398.62

Reactions:
* (25S)-26-Hydroxycholest-4-en-3-one + 2 Reduced ferredoxin + 2 H+ + Oxygen <=> (25S)-26-Oxocholest-4-en-3-one + 2 Oxidized ferredoxin + 2 H2O (R11355, EC 1.14.15.29)
* (25S)-26-Oxocholest-4-en-3-one + 2 Reduced ferredoxin + 2 H+ + Oxygen <=> Delta4-Dafachronic acid + 2 Oxidized ferredoxin + H2O (R11356, EC 1.14.15.29)

Cross-references:
* PubChem: 318172283
